ModelSEED model template for microbial. Each reaction is followed by the functional roles that bring it into a model.

Dehydrospermidine + Protein-L-lysine <=> 1,3-Propanediamine + N-4-aminobutylidene-enzyme-lysine (rxn23657; gapfilling)
EIF5A-LYSINE + N-4-aminobutylidene-enzyme-lysine <=> N-4-aminobutylidene-eIF5A-lysine + Protein-L-lysine (rxn23658; gapfilling)
NADH + H+ + N-4-aminobutylidene-eIF5A-lysine <=> NAD + CPD-9973 (rxn23659; gapfilling)
O2 + beta-Carotene + Donor-H2 <=> H2O + Acceptor + beta-carotene 15,15' epoxide (rxn23661; gapfilling)
H2O + beta-carotene 15,15' epoxide <=> 15,15'-dihydroxy-beta-carotene (rxn23662; gapfilling)
Acceptor + 15,15'-dihydroxy-beta-carotene <=> 2 Retinal + Donor-H2 (rxn23663; gapfilling)
Glycerol-3-phosphate + Fatty-Acyl-CoA <=> CoA + ACYL-SN-GLYCEROL-3P (rxn23669; gapfilling)
L-Serine + L-1-PHOSPHATIDYL-ETHANOLAMINE <=> Aminoethanol + L-1-PHOSPHATIDYL-SERINE (rxn23676; gapfilling)
L-Serine + 1-Hexadecanoyl-2-(9Z-octadecenoyl)-sn-glycero-3-phosphoethanolamine <=> Aminoethanol + 1-Hexadecanoyl-2-(9Z-octadecenoyl)-sn-glycero-3-phosphoserine (rxn23677; gapfilling)
L-Serine + 1-16:0-2-18:2-phosphatidylethanolamine <=> Aminoethanol + 1-16:0-2-18:2-phosphatidylserine (rxn23678; gapfilling)
L-Serine + 1-16:0-2-18:3-phosphatidylethanolamine <=> Aminoethanol + 1-16:0-2-18:3-phosphatidylserine (rxn23679; gapfilling)
L-Serine + 1-(9Z-hexadecenoyl)-2-(9Z,12Z,15Z-octadecatrienoyl)-sn-glycero-3-phosphoethanolamine <=> Aminoethanol + 1-(9Z-hexadecenoyl)-2-(9Z,12Z,15Z-octadecatrienoyl)-sn-glycero-3-phosphoserine (rxn23680; gapfilling)
L-Serine + 1-18:0-2-18:1-phosphatidylethanolamine <=> Aminoethanol + 1-18:0-2-18:1-phosphatidylserine (rxn23681; gapfilling)
L-Serine + 1-18:0-2-18:2-phosphatidylethanolamine <=> Aminoethanol + 1-18:0-2-18:2-phosphatidylserine (rxn23682; gapfilling)
L-Serine + 1-18:0-2-18:3-phosphatidylethanolamine <=> Aminoethanol + 1-18:0-2-18:3-phosphatidylserine (rxn23683; gapfilling)
L-Serine + 1-(9Z-octadecenoyl)-2-(9Z,12Z-octadecadienoyl)-sn-glycero-3-phosphoethanolamine <=> Aminoethanol + 1-(9Z-octadecenoyl)-2-(9Z,12Z-octadecadienoyl)-sn-glycero-3-phosphoserine (rxn23684; gapfilling)
L-Serine + 1,2-(9Z,12Z,15Z-octadecatrienoyl)-sn-glycero-3-phosphoethanolamine <=> Aminoethanol + 1,2-(9Z,12Z,15Z-octadecatrienoyl)-sn-glycero-3-phosphoserine (rxn23685; gapfilling)
L-Serine + 1-20:0-2-18:2-phosphatidylethanolamine <=> Aminoethanol + 1-20:0-2-18:2-phosphatidylserine (rxn23686; gapfilling)
L-Serine + 1-(11Z-eicosenoyl)-2-(9Z,12Z-octadecadienoyl)-sn-glycero-3-phosphoethanolamine <=> Aminoethanol + 1-(11Z-eicosenoyl)-2-(9Z,12Z-octadecadienoyl)-sn-glycero-3-phosphoserine (rxn23687; gapfilling)
L-Serine + 1-20:0-2-18:3-phosphatidylethanolamine <=> Aminoethanol + 1-20:0-2-18:3-phosphatidylserine (rxn23688; gapfilling)
L-Serine + 1-(11Z-eicosenoyl)-2-(9Z,12Z,15Z-octadecatrienoyl)-sn-glycero-3-phosphoethanolamine <=> Aminoethanol + 1-(11Z-eicosenoyl)-2-(9Z,12Z,15Z-octadecadienoyl)-sn-glycero-3-phosphoserine (rxn23689; gapfilling)
L-Serine + 1-(11Z,14Z-eicosadienoyl)-2-(9Z,12Z-octadecadienoyl)-sn-glycero-3-phosphoethanolamine <=> Aminoethanol + 1-(11Z,14Z-eicosadienoyl)-2-(9Z,12Z-octadecatrienoyl)-sn-glycero-3-phosphoserine (rxn23690; gapfilling)
L-Serine + 1-(11Z,14Z-eicosadienoyl)-2-(9Z,12Z,15Z-octadecatrienoyl)-sn-glycero-3-phosphoethanolamine <=> Aminoethanol + 1-(11Z,14Z-eicosadienoyl)-2-(9Z,12Z,15Z-octadecadienoyl)-sn-glycero-3-phosphoserine (rxn23691; gapfilling)
L-Serine + 1-(11Z,14Z,17Z-eicosatrienoyl)-2-(9Z,12Z,15Z-octadecatrienoyl)-sn-glycero-3-phosphoethanolamine <=> Aminoethanol + 1-(11Z,14Z,17Z-eicosatrienoyl)-2-(9Z,12Z,15Z-octadecadienoyl)-sn-glycero-3-phosphoserine (rxn23692; gapfilling)
L-Serine + 1-22:0-2-18:3-phosphatidylethanolamine <=> Aminoethanol + 1-22:0-2-18:3-phosphatidylserine (rxn23694; gapfilling)
L-Serine + 1-24:0-2-18:2-phosphatidylethanolamine <=> Aminoethanol + 1-24:0-2-18:2-phosphatidylserine (rxn23695; gapfilling)
L-Serine + 1-24:0-2-18:3-phosphatidylethanolamine <=> Aminoethanol + 1-24:0-2-18:3-phosphatidylserine (rxn23696; gapfilling)
L-Serine + 1-(15Z-tetracosenoyl)-2-(9Z,12Z-octadecadienoyl)-sn-glycero-3-phosphoethanolamine <=> Aminoethanol + 1-(15Z-tetracosenoyl)-2-(9Z,12Z-octadecadienoyl)-sn-glycero-3-phosphoserine (rxn23697; gapfilling)
L-Serine + 1-(15Z-tetracosenoyl)-2-(9Z,12Z,15Z-octadecatrienoyl)-sn-glycero-3-phosphoethanolamine <=> Aminoethanol + 1-(15Z-tetracosenoyl)-2-(9Z,12Z,15Z-octadecadienoyl)-sn-glycero-3-phosphoserine (rxn23698; gapfilling)
(Z)-3-indoleacetaldoxime => H2O + 3-Indoleacetonitrile (rxn23702; conditional)
Acetate + indol <=> 2 H+ + Indoleacetate (rxn23703; gapfilling)
2 NADPH + O2 + L-Cysteine + 3-Indoleacetaldoxime => 2 H2O + 2 NADP + S-(Indolylmethylthiohydroximoyl)-L-cysteine (rxn23704; gapfilling)
Indolylmethylthiohydroximate + UDP-GLUCOSE => UDP + Indolylmethyl-desulfoglucosinolate (rxn23705; gapfilling)
H2O + Lecithin <=> Linolenate + 2-Lysophosphatidylcholines (rxn23708; gapfilling)
H2O + Diacylglycerides <=> CPD-409 + Fatty-Acids (rxn23711; gapfilling)
CPD-409 <=> CPD-504 (rxn23712; gapfilling)
ACYL-SN-GLYCEROL-3P + Fatty-Acyl-CoA <=> CoA + L-PHOSPHATIDATE (rxn23713; gapfilling)
1,2-Diacyl-sn-glycerol + Lecithin <=> 2-Lysophosphatidylcholines + Triacylglycerols (rxn23718; gapfilling)
1-18:1-2-16:0-phosphatidylglycerol <=> 2 H+ + 1-(9Z-octadecenoyl)-2-(3E-hexadecenoyl)-sn-glycero-3-phospho-(1'-sn-glycerol) (rxn23722; gapfilling)
1-(9Z-octadecenoyl)-2-(3E-hexadecenoyl)-sn-glycero-3-phospho-(1'-sn-glycerol) <=> 2 H+ + 1-(9Z,12Z-octadecadienoyl)-2-(3E-hexadecenoyl)-sn-glycero-3-phospho-(1'-sn-glycerol) (rxn23724; gapfilling)
1-(9Z,12Z-octadecadienoyl)-2-(3E-hexadecenoyl)-sn-glycero-3-phospho-(1'-sn-glycerol) <=> 2 H+ + 1-(9Z,12Z,15Z-octadecatrienoyl)-2-(3E-hexadecenoyl)-sn-glycero-3-phospho-(1'-sn-glycerol) (rxn23726; gapfilling)
H+ + 6 Glycolate => 4 H2O + 2 CO2 + Acetate + 2 Succinate (rxn23730; gapfilling)
2 Sucrose <=> beta-D-Glucose + Levan n (rxn23736; gapfilling)
H2O + Starch <=> Large-branched-glucans (rxn23742; gapfilling)
H2O + Large-branched-glucans <=> Long-linear-glucans (rxn23743; gapfilling)
H2O + Long-linear-glucans <=> Short-glucans (rxn23744; gapfilling)
alpha-D-Glucose + Long-linear-glucans <=> 2 Short-glucans (rxn23747; gapfilling)
NAD + beta-L-galactose <=> NADH + H+ + L-Galactono-1,4-lactone (rxn23754; conditional)
H2O + Carbonyl sulfide <=> CO2 + H+ + H2S (rxn23755; gapfilling)
ATP + L-Lysine + tRNA-Ile2 <=> PPi + AMP + 2 H+ + Lysidine-tRNA-Ile2 (rxn23756; gapfilling)
H2O + Benzoyl-CoA => CoA + H+ + Benzoate (rxn23759; gapfilling)
NADPH + O2 + H+ + Benzoyl-CoA => H2O + NADP + 2-hydroxybenzoyl-CoA (rxn23762; gapfilling)
H2O + 2-hydroxybenzoyl-CoA => CoA + H+ + SALC (rxn23763; gapfilling)
CELLULOSE <=> Cellodextrins (rxn23764; gapfilling)
S-Adenosyl-L-methionine + 1-4-alpha-D-galacturonosyl <=> S-Adenosyl-homocysteine + Methylesterified-homogalacturonan (rxn23767; gapfilling)
H2O + Methylesterified-homogalacturonan <=> H+ + Methanol + 1-4-alpha-D-galacturonosyl (rxn23769; gapfilling)
NADP + 18-Hydroxyoleate <=> NADPH + H+ + 18-Oxooleate (rxn23772; conditional)
H2O + NADP + 18-Oxooleate <=> NADPH + 2 H+ + Octadec-9-ene-1,18-dioic-acid (rxn23773; conditional)
H2O + Carbon disulfide <=> H+ + H2S + Carbonyl sulfide (rxn23777; gapfilling)
2 NADPH + O2 + L-Cysteine + 4-Methylthiobutanaldoxime => 2 H2O + 2 NADP + S-(4-methylthiobutylhydroximoyl)-L-cysteine (rxn23782; gapfilling)
4-Methylthiobutylthiohydroximate + UDP-GLUCOSE => UDP + 3-Methylthiopropyl-desulfoglucosinolate (rxn23783; gapfilling)
O2 + Glucoiberin <=> H+ + Sinigrin + methanesulfonate (rxn23785; conditional)
Glucoiberin <=> 3-hydroxypropyl-glucosinolate (rxn23786; gapfilling)
Benzoyl-CoA + 3-hydroxypropyl-glucosinolate => CoA + 3-benzoyloxypropyl-glucosinolate (rxn23787; gapfilling)
3,4-Didehydroadipyl-CoA <=> trans-2,3-dehydroadipyl-coA (rxn23788; gapfilling)
H2O + trans-2,3-dehydroadipyl-coA <=> (3S)-3-Hydroxyadipyl-CoA (rxn23789; gapfilling)
O2 + 2,3-Dihydroxy-2'-carboxybiphenyl => H+ + 2-hydroxy-6-(2-carboxyphenyl)-6-oxo-2,4-hexadienoate (rxn23794; gapfilling)
H2O + 2-hydroxy-6-(2-carboxyphenyl)-6-oxo-2,4-hexadienoate => H+ + Oxopent-4-enoate + Phthalate (rxn23795; gapfilling)
Glyceraldehyde3-phosphate => D-Ribulose5-phosphate (rxn23807; gapfilling)
2 H2O + Acetyl-CoA => CoA + Glyoxalate + 5 H+ (rxn23808; gapfilling)
H2O + Methanamine + Oxidized-Amicyanins <=> NH3 + Formaldehyde + 2 H+ + Reduced-Amicyanins (rxn23809; gapfilling)
Methanol + 2 Cytochromes-CL-Ox <=> Formaldehyde + 2 H+ + 2 Cytochromes-CL-Red (rxn23811; gapfilling)
5,10-Methylenetetrahydromethanopterin + NAD-P-OR-NOP <=> 5,10-Methenyltetrahydromethanopterin + NADH-P-OR-NOP (rxn23813; gapfilling)
H2O + 5-Formyl-H4MPT => Formate + H+ + H4MPT (rxn23815; gapfilling)
Indoleacetate + POLYPEPTIDE <=> INDOLE-3-ACETYL-POLYPEPTIDE (rxn23819; gapfilling)
ATP + L-Alanine + Indoleacetate => PPi + AMP + H+ + IAA-Ala (rxn23820; gapfilling)
ATP + L-Leucine + Indoleacetate => PPi + AMP + H+ + IAA-Leu (rxn23821; gapfilling)
ATP + L-Aspartate + Indoleacetate => PPi + AMP + H+ + IAA-Asp (rxn23822; gapfilling)
ATP + L-Glutamate + Indoleacetate => PPi + AMP + H+ + IAA-Glu (rxn23823; gapfilling)
ATP + L-Glutamine + Indoleacetate => PPi + AMP + H+ + IAA-Gln (rxn23824; gapfilling)
H2O + IAA-Ala <=> L-Alanine + Indoleacetate (rxn23826; gapfilling)
H2O + IAA-Leu <=> L-Leucine + Indoleacetate (rxn23828; gapfilling)
Indole-3-acetyl-beta-1-D-glucose <=> 4-O-indol-3-ylacetyl-beta-D-glucose (rxn23833; gapfilling)
Indole-3-acetyl-beta-1-D-glucose <=> 6-O-indol-3-ylacetyl-beta-D-glucose (rxn23834; gapfilling)
H2O + 6-O-indol-3-ylacetyl-beta-D-glucose <=> H+ + beta-D-Glucose + Indoleacetate (rxn23835; gapfilling)
H2O + 4-O-indol-3-ylacetyl-beta-D-glucose <=> H+ + beta-D-Glucose + Indoleacetate (rxn23836; gapfilling)
H2O + Indole-3-acetyl-beta-1-D-glucose <=> H+ + beta-D-Glucose + Indoleacetate (rxn23837; gapfilling)
H2O + Indole-3-acetyl-myo-inositol <=> H+ + L-Inositol + Indoleacetate (rxn23838; gapfilling)
H2O + 5-O-(Indol-3-ylacetyl-myo-inositol) D-galactoside => beta D-Galactose + Indole-3-acetyl-myo-inositol (rxn23839; gapfilling)
H2O + Indoleacetate => 2 H+ + 2-indolinone-3-acetate (rxn23840; gapfilling)
2-indolinone-3-acetate => 7-hydroxy-2-indolinone-3-acetic acid (rxn23841; gapfilling)
7-hydroxy-2-indolinone-3-acetic acid + Glucosylated-Glucose-Acceptors <=> 7-(o-beta-glucopyranosyl)-2-oxindole-3-acetic acid + Non-Glucosylated-Glucose-Acceptors (rxn23842; gapfilling)
IAA-Asp => 2-oxindole-3-acetyl-asp (rxn23843; gapfilling)
H2O + 2-oxindole-3-acetyl-asp <=> L-Aspartate + 2-indolinone-3-acetate (rxn23844; gapfilling)
2-oxindole-3-acetyl-asp => 3-hydroxy-2-indolone-3-acetyl-aspartic acid (rxn23845; gapfilling)
3-hydroxy-2-indolone-3-acetyl-aspartic acid => 3-(O-beta-glucosyl)-2-indolone-3-acetyl-aspartic acid (rxn23846; gapfilling)
2-indolinone-3-acetate => 2-OXINDOLE-3-ACETYL-HEXOSE (rxn23847; gapfilling)
H2O + NAD + Glyceraldehyde3-phosphate <=> NADH + 2 H+ + 3-Phosphoglycerate (rxn23850; gapfilling)
H2O + H+ + Hydrazine => NH3 + Hydroxylamine (rxn23851; gapfilling)
3 H+ + Nitrite + Donor-H2 <=> H2O + Hydroxylamine + Acceptor (rxn23852; gapfilling)
Pyruvate + Hydroxylamine <=> H2O + pyruvic oxime (rxn23853; gapfilling)
O2 + pyruvic oxime => Pyruvate + Nitrite (rxn23854; gapfilling)
NADPH + 3 H+ + 2 Ascorbate radical => NADP + 2 L-Ascorbate (rxn23859; gapfilling)
O2 + 4 L-Ascorbate => 2 H2O + 4 H+ + 4 Ascorbate radical (rxn23860; gapfilling)
H2O + ATP + Malonyl-CoA + Daidzin => CoA + PPi + AMP + H+ + Malonyldaidzin (rxn23864; gapfilling)
H2O + Malonyldaidzin <=> H+ + Malonate + Daidzin (rxn23865; gapfilling)
Geranylgeranyl diphosphate + PROT-CYS <=> PPi + S-GERANYLGERANYL-PROTEIN (rxn23872; gapfilling)
O2 + Indoleacetate => 3-OH-2-oxindole-3-acetate (rxn23879; gapfilling)
2 H+ + 3-OH-2-oxindole-3-acetate <=> Acetate + Dioxindole (rxn23880; gapfilling)
Dioxindole => 2 H+ + Isatin (rxn23881; gapfilling)
H+ + alpha-aminophenyl glyoxylate => H2O + Isatin (rxn23882; gapfilling)
Anthranilate => alpha-aminophenyl glyoxylate (rxn23883; gapfilling)
H+ + 24-Methylenecycloartanol + Demethylated-methyl-acceptors <=> Cycloeucalenol + Methylated-methyl-acceptors (rxn23887; gapfilling)
O2 + CPD66-39 <=> 2R-HYDROPEROXY-FATTY-ACIDS (rxn23889; gapfilling)
H+ + 2R-HYDROPEROXY-FATTY-ACIDS <=> H2O + CO2 + Fatty-Aldehydes (rxn23890; gapfilling)
2R-HYDROPEROXY-FATTY-ACIDS <=> 2R-HYDROXY-FATTY-ACIDS (rxn23891; gapfilling)
H2O + NAD + Fatty-Aldehydes <=> NADH + H+ + Fatty-Acids (rxn23892; gapfilling)
H+ + 24-Methylene lophenol + Demethylated-methyl-acceptors <=> Episterol + Methylated-methyl-acceptors (rxn23893; gapfilling)
H+ + 24-Ethylidene lophenol + Demethylated-methyl-acceptors <=> avenasterol + Methylated-methyl-acceptors (rxn23899; gapfilling)
avenasterol <=> 2 H+ + 5-Dehydroavenasterol (rxn23901; gapfilling)
2 NADPH + 5-Dehydroavenasterol => 2 NADP + delta5-Avenasterol (rxn23902; gapfilling)
24-Methylenecholesterol <=> 24-methyldesmosterol (rxn23906; gapfilling)
4alpha-methyl-cholesta-8-enol => lophenol (rxn23918; gapfilling)
S-Adenosyl-L-methionine + Lathosterol => S-Adenosyl-homocysteine + H+ + lophenol (rxn23919; gapfilling)
Glycogens <=> Maltodextrins (rxn23920; gapfilling)
H2O + Isopentenyl-AMP <=> ribose-5-phosphate + N6-Dimethylallyladenine (rxn23924; gapfilling)
H2O + Isopentenyl adenosine <=> N6-Dimethylallyladenine + RIBOSE (rxn23926; gapfilling)
O2 + 2 H+ + 1,8-Cineol <=> H2O + 6-endo-Hydroxycineole (rxn23932; gapfilling)
Alkanes <=> Long-chain-alcohols (rxn23933; gapfilling)
O2 + Long-chain-alcohols <=> H2O2 + Fatty-Aldehydes (rxn23934; gapfilling)
2 NADPH + O2 + Fatty-Acids <=> H2O + 2 NADP + OMEGA-HYDROXY-FATTY-ACID (rxn23937; gapfilling)
O2 + OMEGA-HYDROXY-FATTY-ACID <=> H2O2 + OMEGA-ALDEHYDE-FATTY-ACID (rxn23938; gapfilling)
H2O + NAD + OMEGA-ALDEHYDE-FATTY-ACID <=> NADH + dicarboxylate (rxn23950; gapfilling)
tRNA-Containing-6Isopentenyladenosine <=> Cis-Prenyl-tRNAs (rxn23958; gapfilling)
2 NADPH + 2 O2 + L-Phenylalanine + 2 H+ => 3 H2O + 2 NADP + CO2 + N-Benzylformamide (rxn23961; gapfilling)
2 NADPH + O2 + L-Cysteine + (Z)-Phenylacetaldehyde oxime => 2 H2O + 2 NADP + S-(Phenylacetothiohydroximoyl)-L-cysteine (rxn23962; gapfilling)
H2O + FAD + N6-Dimethylallyladenine <=> Adenine + FADH2 + 3-Methylbut-2-enal (rxn23963; conditional)
H2O + FAD + Isopentenyl adenosine <=> Adenosine + FADH2 + 3-Methylbut-2-enal (rxn23966; conditional)
N6-Dimethylallyladenine + UDP-GLUCOSE => UDP + H+ + isopentenyladenine-7-N-glucoside (rxn23986; gapfilling)
UDP-glucose + N6-Dimethylallyladenine <=> UDP + H+ + isopentenyladenine-7-N-glucoside (rxn23987; conditional)
N6-Dimethylallyladenine + UDP-GLUCOSE => UDP + H+ + isopentenyladenine-9-N-glucoside (rxn23988; gapfilling)
UDP-glucose + N6-Dimethylallyladenine <=> UDP + H+ + isopentenyladenine-9-N-glucoside (rxn23989; conditional)
N-Benzyladenine + UDP-GLUCOSE => UDP + H+ + benzyladenine-7-N-glucoside (rxn23990; gapfilling)
N-Benzyladenine + UDP-GLUCOSE => UDP + H+ + benzyladenine-9-N-glucoside (rxn23992; gapfilling)
Kinetin + UDP-GLUCOSE => UDP + H+ + kinetin-7-N-glucoside (rxn23994; gapfilling)
Kinetin + UDP-GLUCOSE => UDP + H+ + kinetin-9-N-glucoside (rxn23996; gapfilling)
L-Alanine + 2-amino-4-carboxypyrimidine => H2O + CO2 + Lathyrine (rxn24011; gapfilling)
NADPH + O2 + H+ + 1beta-hydroxy-5-epiaristolochene => H2O + NADP + Capsidiol (rxn24014; gapfilling)
NADPH + O2 + H+ + 1-deoxy-capsidiol => H2O + NADP + Capsidiol (rxn24015; gapfilling)
ATP + H+ + Inositol 1,3,4,5,6-pentakisphosphate <=> ADP + DIPHOSPHO-1D-MYO-INOSITOL-TETRAKISPHOSPH (rxn24025; gapfilling)
Uracil => 2-hydroxy-4-carboxypyrimidine (rxn24029; gapfilling)
5-Methyltetrahydrofolate + 2 Oxidized-ferredoxins <=> 2 H+ + 5-10-Methylenetetrahydrofolate + 2 Reduced-ferredoxins (rxn24034; gapfilling)
NADPH + O2 + H+ + Isobutyronitrile => H2O + NADP + Acetone cyanhydrin (rxn24045; gapfilling)
Geranyldiphosphate => PPi + CPD-4893 (rxn24046; conditional)
Geranyldiphosphate => PPi + (+)-(1S)-alpha-thujene (rxn24047; gapfilling)
Geranyldiphosphate => PPi + (+)-2-carene (rxn24053; gapfilling)
Geranyldiphosphate => PPi + (Z)-beta-ocimene (rxn24054; conditional)
Acetyl-CoA + L-2-Aminoadipate => CoA + H+ + N2-Acetyl-L-aminoadipate (rxn24059; gapfilling)
O2 + L-Tryptophan + 3 H+ => H2O + CO2 + NH3 + Indoleacetaldehyde (rxn24070; gapfilling)
3-Indoleglycolaldehyde => 2 H+ + 3-indoleglyoxal (rxn24071; gapfilling)
O2 + 2 H+ + Indoleacetate => H2O + indole-3-glycolate (rxn24072; gapfilling)
O2 + 2 H+ + Indoleacetaldehyde => H2O + 3-Indoleglycolaldehyde (rxn24073; gapfilling)
NAD + indole-3-glycol <=> NADH + H+ + 3-Indoleglycolaldehyde (rxn24075; gapfilling)
indole-3-glycolate => 2 H+ + indole-3-glyoxylate (rxn24076; gapfilling)
H2O + 3-Indoleglycolaldehyde + Acceptor <=> H+ + Donor-H2 + indole-3-glycolate (rxn24077; gapfilling)
indole-3-glycol => 2 H+ + indole-3-ketol (rxn24078; gapfilling)
NAD + indole-3-ketol <=> NADH + H+ + 3-indoleglyoxal (rxn24079; gapfilling)
H2O + 3-indoleglyoxal + Acceptor <=> H+ + Donor-H2 + indole-3-glyoxylate (rxn24080; gapfilling)
GDP-mannose + ALPHA-D-MANNOSYLCHITOBIO <=> GDP + H+ + CPD-5161 (rxn24081; gapfilling)
GDP-mannose + CPD-5161 <=> GDP + H+ + CPD-5162 (rxn24083; conditional)
2 GDP-mannose + CPD-5162 => 2 GDP + 2 H+ + CPD-5164 (rxn24085; conditional)
CPD-171 + CPD-5164 => H+ + CPD-5165 + DOLICHOLP (rxn24087; conditional)
CPD-171 + CPD-5165 => H+ + CPD-5166 + DOLICHOLP (rxn24089; conditional)
CPD-171 + CPD-5166 => H+ + CPD-5167 + DOLICHOLP (rxn24091; gapfilling)
CPD-171 + CPD-5167 => H+ + CPD-5168 + DOLICHOLP (rxn24093; conditional)
CPD-166 + CPD-5168 => H+ + CPD-5169 + DOLICHOLP (rxn24095; gapfilling)
CPD-166 + CPD-5169 => H+ + CPD-5170 + DOLICHOLP (rxn24097; gapfilling)
CPD-166 + CPD-5170 => H+ + DOLICHOLP + OLIGOSACCHARIDE-DIPHOSPHODOLICHOL (rxn24099; gapfilling)
NADPH + H+ + UDP-GLUCOSE => H2O + NADP + UDP-L-rhamnose (rxn24102; gapfilling)
H2O + Indoleacetaldehyde + NAD-P-OR-NOP <=> 2 H+ + Indoleacetate + NADH-P-OR-NOP (rxn24106; gapfilling)
L-Serine + H+ => CO2 + Aminoethanol (rxn24108; conditional)
S-Adenosyl-L-methionine + Aminoethanol <=> S-Adenosyl-homocysteine + H+ + N-monomethylethanolamine (rxn24111; conditional)
S-Adenosyl-L-methionine + N-monomethylethanolamine => S-Adenosyl-homocysteine + H+ + N-dimethylethanolamine (rxn24112; conditional)
S-Adenosyl-homocysteine + H+ + Choline => S-Adenosyl-L-methionine + N-dimethylethanolamine (rxn24113; conditional)
CDPcholine + 1,2-Diacyl-sn-glycerol <=> CMP + H+ + Lecithin (rxn24114; gapfilling)
NADPH + O2 + H+ + alpha-Carotene => H2O + NADP + Zeinoxanthin (rxn24123; conditional)
NADPH + O2 + H+ + Zeinoxanthin => H2O + NADP + Lutein (rxn24124; conditional)
H+ + (S)-2-Acetolactate + Acceptor <=> CO2 + DTYL + Donor-H2 (rxn24129; gapfilling)
ABEE + UDP-GLUCOSE => UDP + p-PAPA-Glc (rxn24130; gapfilling)
UDP-glucose + ABEE <=> UDP + p-PAPA-Glc (rxn24131; conditional)
NADH + O2 + H+ + DBTO <=> H2O + NAD + DBTO2 (rxn24136; gapfilling)
D-Fructose + NDP-glucoses <=> Sucrose + Nucleoside-Diphosphates (rxn24137; gapfilling)
2 NADH + O2 + H+ + DBTO2 <=> H2O + 2 NAD + 2'-Hydroxybiphenyl-2-sulfinate (rxn24138; gapfilling)
S-Adenosyl-L-methionine + 7-hydroxyisoflavones <=> S-Adenosyl-homocysteine + H+ + 7-methoxyisoflavones (rxn24139; gapfilling)
Betaine aldehyde hydrate => H2O + Betaine aldehyde (rxn24144; gapfilling)
O2 + 3beta-Hydroxy-4beta-methyl-5alpha-cholest-7-ene-4alpha-carbaldehyde + NADH-P-OR-NOP <=> H2O + 3beta-Hydroxy-4beta-methyl-5alpha-cholest-7-ene-4alpha-carboxylate + NAD-P-OR-NOP (rxn24145; gapfilling)
O2 + H+ + 4beta-Hydroxymethyl-4alpha-methyl-5alpha-cholest-7-en-3beta-ol + NADH-P-OR-NOP <=> 2 H2O + 3beta-Hydroxy-4beta-methyl-5alpha-cholest-7-ene-4alpha-carbaldehyde + NAD-P-OR-NOP (rxn24146; gapfilling)
ADP + Phosphate + FORMYL-THF-GLU-N <=> ATP + Formate + THF-GLU-N (rxn24148; gapfilling)
UDP-N-acetylglucosamine + Decaprenol phosphate <=> UMP + GlcNAc-PP-C50 (rxn24150; gapfilling)
H2O + 3-Aminopropanal + NAD-P-OR-NOP <=> 2 H+ + beta-Alanine + NADH-P-OR-NOP (rxn24151; gapfilling)
H2O + NADP + 3-Aminopropanal <=> NADPH + 2 H+ + beta-Alanine (rxn24152; conditional)
  requires: Aldehyde dehydrogenase (EC 1.2.1.3)
beta-Alanine + (R)-Pantolactone <=> H+ + PAN (rxn24153; gapfilling)
NADH + O2 + H+ + 3-Methyl-quinolin-2-ol => NAD + 5,6-Dihydroxy-3-methyl-2-oxo-1,2,5,6-tetrahydroquinoline (rxn24155; gapfilling)
1-(3-aminopropyl)-4-aminobutanal <=> H2O + 1-(3-aminopropyl)-pyrrolinium (rxn24158; gapfilling)
1-(3-aminopropyl)-pyrrolinium <=> H+ + 1,5-diazabicyclononane (rxn24159; gapfilling)
O2 + 5,6-Dihydroxy-3-methyl-2-oxo-1,2-dihydroquinoline => H+ + 3-methyl-5-hydroxy-6-(3-carboxy-3-oxopropenyl)-1H-2-pyridon (rxn24160; gapfilling)
2-oxobut-3-enanoate + 2,5,6-trihydroxy-3-methylpyridine => H2O + 3-methyl-5-hydroxy-6-(3-carboxy-3-oxopropenyl)-1H-2-pyridon (rxn24161; gapfilling)
S-Adenosyl-L-methionine + beta-Alanine <=> S-Adenosyl-homocysteine + H+ + N-methyl-beta-alanine (rxn24162; gapfilling)
S-Adenosyl-L-methionine + N-methyl-beta-alanine => S-Adenosyl-homocysteine + H+ + N,N-dimethyl-beta-alanine (rxn24163; gapfilling)
UDP-N-acetylglucosamine + Inositol 3-phosphate <=> UDP + H+ + 1-O-(2-acetamido-2-deoxy-alpha-D-glucopyranosyl)-D-myo-inositol-3-phosphate (rxn24165; gapfilling)
O2 + 2-Oxoglutarate + GA25 => CO2 + Succinate + GA13 (rxn24168; gapfilling)
O2 + 2-Oxoglutarate + GA13 => CO2 + Succinate + GA43 (rxn24169; gapfilling)
O2 + 2-Oxoglutarate + GA25 => CO2 + Succinate + GA46 (rxn24170; gapfilling)
O2 + 2-Oxoglutarate + GA17 => CO2 + Succinate + GA28 (rxn24173; gapfilling)
O2 + 2-Oxoglutarate + GA28 => CO2 + Succinate + (2betaOH)-GA28 (rxn24174; gapfilling)
2-Oxosuccinamate + Donor-H2 <=> 2-hydroxysuccinamate + Acceptor (rxn24176; gapfilling)
H2O + 2-Oxosuccinamate => NH3 + Oxaloacetate (rxn24177; gapfilling)
GSH + Amino-Acids-20 <=> Cys-Gly + 5-L-GLUTAMYL-L-AMINO-ACID (rxn24179; gapfilling)
H2O + S-Substituted-Glutathione <=> L-Glutamate + CPD-6262 (rxn24182; gapfilling)
H2O + CPD-6262 <=> Glycine + S-Substituted-L-Cysteines (rxn24184; gapfilling)
H2O + 2-Hydroxy-6-oxo-7-methylocta-2,4-dienoate => H+ + Isobutyrate + 2-keto-4-pentenoate (rxn24185; gapfilling)
O2 + H+ + indol + NADH-P-OR-NOP <=> H2O + Indolin-2-one + NAD-P-OR-NOP (rxn24186; gapfilling)
O2 + H+ + Indolin-2-one + NADH-P-OR-NOP <=> H2O + Dioxindole + NAD-P-OR-NOP (rxn24188; gapfilling)
O2 + H+ + Dioxindole + NADH-P-OR-NOP <=> H2O + HBOA + NAD-P-OR-NOP (rxn24190; gapfilling)
O2 + H+ + HBOA + NADH-P-OR-NOP <=> H2O + DIBOA + NAD-P-OR-NOP (rxn24192; gapfilling)
O2 + 2-Oxoglutarate + (2R)-4-hydroxy-3-oxo-3,4-dihydro-2H-1,4-benzoxazin-2-yl beta-D-glucopyranoside => CO2 + Succinate + (2R)-4,7-dihydroxy-3-oxo-3,4-dihydro-2H-1,4-benzoxazin-2-yl beta-D-glucopyranoside (rxn24194; gapfilling)
S-Adenosyl-L-methionine + (2R)-4,7-dihydroxy-3-oxo-3,4-dihydro-2H-1,4-benzoxazin-2-yl beta-D-glucopyranoside <=> S-Adenosyl-homocysteine + H+ + (2R)-4-hydroxy-7-methoxy-3-oxo-3,4-dihydro-2H-1,4-benzoxazin-2-yl beta-D-glucopyranoside (rxn24195; gapfilling)
H2S + Glutathione amide <=> H+ + GASSH (rxn24196; gapfilling)
S-Adenosyl-L-methionine + SALC <=> S-Adenosyl-homocysteine + Methyl salicylate (rxn24199; gapfilling)
Acetyl-CoA + Phenylcarbinol => CoA + benzylacetate (rxn24202; gapfilling)
NADPH + O2 + 1,3-Propanediamine => H2O + NADP + N4-hydroxy-1-aminopropane (rxn24203; gapfilling)
Acetyl-CoA + N4-hydroxy-1-aminopropane <=> CoA + N4-acetyl-N4-hydroxy-1-aminopropane (rxn24204; gapfilling)
Citrate + 2 N4-acetyl-N4-hydroxy-1-aminopropane <=> 2 H2O + rhizobactin 1021 core (rxn24205; gapfilling)
rhizobactin 1021 core + a-lipid-moiety <=> (E)-4-[[3-(acetylhydroxyamino)propyl]-amino]-2-hydroxy-2-[2-[3-[hydroxy(1-oxo-2-decenyl)amino]propyl]amino]-2-oxoethyl]-4-oxobutanoic acid (rxn24206; gapfilling)
2-Oxo-5-aminovalerate => H2O + H+ + 1-Pyrroline-2-carboxylate (rxn24207; gapfilling)
Oxidized-Ferroproteins + Ubiquinols <=> 2 H+ + Reduced-Ferroproteins + Ubiquinones (rxn24208; gapfilling)
O2 + 4 H+ + Reduced-Ferroproteins => 2 H2O + Oxidized-Ferroproteins (rxn24210; gapfilling)
O2 + Reduced-Ferroproteins => H2O + Oxidized-Ferroproteins (rxn24211; gapfilling)
H+ + 4-Oxobutanoate + NADH-P-OR-NOP <=> 4-Hydroxybutanoate + NAD-P-OR-NOP (rxn24214; gapfilling)
3 H+ + Cacodylate <=> H2O + DMAIII (rxn24216; gapfilling)
L-Serine + H+ + 2-amino-4-carboxypyrimidine => H2O + CO2 + Lathyrine (rxn24217; gapfilling)
Arsenate + Purine-Ribonucleosides <=> H+ + Purine-Bases + ribose-1-arsenate (rxn24218; gapfilling)
H+ + Dihydrolipoate + ribose-1-arsenate <=> Arsenite + (R)-Lipoic acid + RIBOSE (rxn24223; gapfilling)
NADPH + 3-phosphoadenylylsulfate => NADP + Adenosine 3-5-bisphosphate + Sulfite (rxn24224; gapfilling)
DIBOA + UDP-GLUCOSE <=> UDP + H+ + (2R)-4-hydroxy-3-oxo-3,4-dihydro-2H-1,4-benzoxazin-2-yl beta-D-glucopyranoside (rxn24225; gapfilling)
DIMBOA + UDP-GLUCOSE <=> UDP + H+ + (2R)-4-hydroxy-7-methoxy-3-oxo-3,4-dihydro-2H-1,4-benzoxazin-2-yl beta-D-glucopyranoside (rxn24227; gapfilling)
UDP-glucose + DIMBOA <=> UDP + H+ + (2R)-4-hydroxy-7-methoxy-3-oxo-3,4-dihydro-2H-1,4-benzoxazin-2-yl beta-D-glucopyranoside (rxn24228; gapfilling)
S-Adenosyl-L-methionine + (2R)-4-hydroxy-7-methoxy-3-oxo-3,4-dihydro-2H-1,4-benzoxazin-2-yl beta-D-glucopyranoside <=> S-Adenosyl-homocysteine + H+ + 2-(2-hydroxy-7-methoxy-1,4-benzoxazin-3-one)-beta-D-glucopyranose (rxn24229; gapfilling)
H2O + (2R)-4-hydroxy-7-methoxy-3-oxo-3,4-dihydro-2H-1,4-benzoxazin-2-yl beta-D-glucopyranoside => beta-D-Glucose + DIMBOA (rxn24244; gapfilling)
2 BCCP-biotin-monomers <=> BCCP-dimers (rxn24246; gapfilling)
ATP + Inositol 1,4,5,6-tetrakisphosphate => ADP + H+ + Inositol 1,2,4,5,6-pentakisphosphate (rxn24252; gapfilling)
ATP + Inositol 1,3,4,6-tetrakisphosphate => ADP + H+ + myo-Inositol 1,2,3,4,6-pentakisphosphate (rxn24254; gapfilling)
ATP + Inositol 3-phosphate => ADP + H+ + Inositol 3,4-bisphosphate (rxn24259; gapfilling)
ATP + Inositol 3,4-bisphosphate => ADP + H+ + 1D-myo-inositol (3,4,6)-trisphosphate (rxn24260; gapfilling)
ATP + 1D-myo-inositol (3,4,6)-trisphosphate => ADP + H+ + Inositol 3,4,5,6-tetrakisphosphate (rxn24261; gapfilling)
H2O + Inositol 1,2,4,5,6-pentakisphosphate <=> Phosphate + 1D-myo-inositol (1,2,5,6) tetrakisphosphate (rxn24267; gapfilling)
H2O + 1D-myo-inositol (1,2,5,6) tetrakisphosphate <=> Phosphate + 1D-myo-inositol (1,2,6) trisphosphate (rxn24268; gapfilling)
H2O + 1D-myo-inositol (1,2,6) trisphosphate <=> Phosphate + 1D-myo-inositol (1,2) biphosphate (rxn24269; gapfilling)
H2O + 1D-myo-inositol (1,2) biphosphate <=> Phosphate + 1D-myo-inositol (2) monophosphate (rxn24270; gapfilling)
H2O + 1D-myo-inositol (1,2,3,6) tetrakisphosphate <=> Phosphate + 1D-myo-inositol (1,2,3) trisphosphate (rxn24272; gapfilling)
H2O + 1D-myo-inositol (1,2,3,6) tetrakisphosphate <=> Phosphate + 1D-myo-inositol (1,2,6) trisphosphate (rxn24273; gapfilling)
H2O + 1D-myo-inositol (1,2,3) trisphosphate <=> Phosphate + 1D-myo-inositol (1,2) biphosphate (rxn24274; gapfilling)
H2O + 1D-myo-inositol (1,2) biphosphate <=> Phosphate + Inositol 1-phosphate (rxn24275; gapfilling)
Phosphate + 3 H+ + Sarcosine <=> H2O + Methanamine + Acetylphosphate (rxn24277; gapfilling)
Oxopent-4-enoate <=> 2-keto-4-pentenoate (rxn24278; gapfilling)
H2O + 1D-myo-inositol (1,2,3,4) tetrakisphosphate <=> Phosphate + 1D-myo-inositol (1,2,3) trisphosphate (rxn24280; gapfilling)
H2O + 1D-myo-inositol (1,2,3,4) tetrakisphosphate <=> Phosphate + 1D-myo-inositol (2,3,4) trisphosphate (rxn24281; gapfilling)
H2O + 1D-myo-inositol (2,3,4) trisphosphate <=> Phosphate + 1D-myo-inositol (2,4) bisphosphate (rxn24282; gapfilling)
H2O + 1D-myo-inositol (2,4) bisphosphate <=> Phosphate + 1D-myo-inositol (2) monophosphate (rxn24283; gapfilling)
Acetyl-CoA + 5 H+ + 6 Malonyl-CoA => H2O + 7 CoA + 7 CO2 + 2-acetonyl-7-hydroxy-5-methylchromone (rxn24284; gapfilling)
Phosphate + UDP-L-ARABINOSE => UDP + H+ + beta-L-Arabinose 1-phosphate (rxn24285; gapfilling)
UTP + H+ + beta-L-Arabinose 1-phosphate <=> PPi + UDP-L-ARABINOSE (rxn24286; gapfilling)
NADPH + Acetyl-CoA + 5 H+ + 4 Malonyl-CoA => H2O + NADP + 5 CoA + 4 CO2 + 6-Hydroxymellein (rxn24287; gapfilling)
2-pyrazoline => 2 H+ + Pyrazole (rxn24293; gapfilling)
pyrazolidine => 2 H+ + 2-pyrazoline (rxn24294; gapfilling)
1,3-Propanediamine => 4 H+ + pyrazolidine (rxn24295; gapfilling)
NADPH + O2 + H+ + 2,4,6-Trihydroxybenzophenone => H2O + NADP + 2,3',4,6-Tetrahydroxybenzophenone (rxn24298; gapfilling)
NADPH + O2 + 2,3',4,6-Tetrahydroxybenzophenone => 2 H2O + NADP + Gentisein (rxn24299; gapfilling)
NADPH + O2 + 2,3',4,6-Tetrahydroxybenzophenone => 2 H2O + NADP + 1,3,5-Trihydroxyxanthone (rxn24300; gapfilling)
NADPH + O2 + Gentisein => H2O + NADP + Norathyriol (rxn24301; gapfilling)
NADPH + O2 + 2 H+ + 1,3,5-Trihydroxyxanthone => H2O + NADP + Demethylbellidifolin (rxn24302; gapfilling)
NADPH + O2 + 1,3,5-Trihydroxyxanthone => H2O + NADP + 1,3,5,6-tetrahydroxyxanthone (rxn24303; gapfilling)
Ornithine + Succinyl-CoA => CoA + H+ + N2-Succinyl-L-ornithine (rxn24306; gapfilling)
2-Oxoglutarate + L-Arginine <=> L-Glutamate + 2-Oxo-5-guanidinopentanoate (rxn24308; gapfilling)
NH3 + Acetylphosphate + Ox-Thioredoxin => Phosphate + Glycine + Red-Thioredoxin (rxn24309; gapfilling)
CO2 + PPi + 3-phytyl-1,4-naphtoquinol => H+ + 1-4-Dihydroxy-2-naphthoate + Phytyl diphosphate (rxn24310; gapfilling)
S-Adenosyl-L-methionine + 3-phytyl-1,4-naphtoquinol => S-Adenosyl-homocysteine + H+ + Phytonadiol (rxn24312; gapfilling)
Pyruvate + L-Histidine <=> L-Alanine + Imidazole pyruvate (rxn24313; gapfilling)
S-Adenosyl-L-methionine + XAN <=> S-Adenosyl-homocysteine + H+ + 3-Methylxanthine (rxn24324; gapfilling)
S-Adenosyl-L-methionine + 3-Methylxanthine <=> S-Adenosyl-homocysteine + H+ + Theobromine (rxn24325; gapfilling)
S-Adenosyl-L-methionine + Demethylated-methyl-acceptors <=> S-Adenosyl-homocysteine + Methylated-methyl-acceptors (rxn24326; gapfilling)
ADPglucose + alpha-D-Glucose 6-phosphate <=> ADP + H+ + Trehalose 6-phosphate (rxn24327; gapfilling)
3 H+ + 3 Malonyl-CoA + 3-phenylpropionyl-CoA => 4 CoA + 4 CO2 + Dihydropinosylvin (rxn24328; gapfilling)
ATP + CoA + Succinylbenzoate <=> ADP + Phosphate + Succinylbenzoyl-CoA (rxn24330; conditional)
  requires: O-succinylbenzoic acid--CoA ligase (EC 6.2.1.26)
NADPH + H+ + 3-(3,4-Dihydroxyphenyl)pyruvate <=> NADP + R(+)-3,4-dihydroxyphenyllactate (rxn24341; gapfilling)
H+ + 3-Methyl-2-oxobutanoate => CO2 + isobutanal (rxn24344; gapfilling)
NAD + Sorbitol <=> NADH + H+ + D-Fructose (rxn24346; gapfilling)
NAD + Isobutyl alcohol <=> NADH + H+ + isobutanal (rxn24352; gapfilling)
NADPH + H+ + dihydroGG-chl a => NADP + tetrahydroGG-chl a (rxn24360; gapfilling)
GLUCOSYL-GLYCOGENIN + UDP-GLUCOSE <=> UDP + H+ + (1,4-alpha-D-glucosyl)n-glucosyl glucogenin (rxn24364; gapfilling)
O2 + 2-Oxoglutarate + Gibberellin A15 => CO2 + Succinate + Gibberellin A37 (rxn24375; gapfilling)
2-Oxoglutarate + L-beta-Leucine <=> L-Glutamate + beta-Ketoisocaproate (rxn24380; gapfilling)
H2O + beta-Ketoisocaproate => Acetate + H+ + Isobutyrate (rxn24381; gapfilling)
D-3-HYDROXYACYL-COA <=> H2O + TRANS-D2-ENOYL-COA (rxn24390; gapfilling)
NAD + BCAA-dehydrogenase-DH-lipoyl <=> NADH + H+ + BCAA-dehydrogenase-lipoyl (rxn24412; gapfilling)
UDP-L-rhamnose + Prunin <=> UDP + H+ + Narirutin (rxn24413; gapfilling)
NAD + beta-erythro-methylmalate => NADH + CO2 + 2-Oxobutyrate (rxn24419; gapfilling)
Hesperetin + UDP-GLUCOSE <=> UDP + H+ + hesperitin-7-O-beta-D-glucoside (rxn24425; gapfilling)
UDP-L-rhamnose + hesperitin-7-O-beta-D-glucoside <=> UDP + H+ + Ciratin (rxn24427; gapfilling)
UDP-L-rhamnose + hesperitin-7-O-beta-D-glucoside <=> UDP + H+ + Neohesperidin (rxn24428; gapfilling)
3MOP => CO2 + 2-Methylbutyrate (rxn24432; gapfilling)
DMAPP + Genistein => PPi + 3'-prenyl-5,7,4'-trihydroxyisoflavone (rxn24437; gapfilling)
DMAPP + Genistein => PPi + 8-prenyl-5,7,4'-trihydroxyisoflavone (rxn24438; gapfilling)
3 H+ + 3 Malonyl-CoA + Isobutyryl-CoA => 4 CoA + 3 CO2 + Phlorisobutyrophenone (rxn24454; gapfilling)
O2 + H+ + deoxyhumulone => H2O + Humulone (rxn24455; gapfilling)
O2 + H+ + deoxycohumulone => H2O + cohumulone (rxn24456; gapfilling)
DMAPP + 4-prenylphlorisovalerophenone => PPi + deoxyhumulone (rxn24457; gapfilling)
DMAPP + 3-Methyl-1-(2,4,6-trihydroxyphenyl)butan-1-one => PPi + 4-prenylphlorisovalerophenone (rxn24458; gapfilling)
DMAPP + Phlorisobutyrophenone => PPi + 4-prenylphlorisobutyrophenone (rxn24459; gapfilling)
DMAPP + 4-prenylphlorisobutyrophenone => PPi + deoxycohumulone (rxn24460; gapfilling)
2 H+ + 2 Malonyl-CoA + Isovaleryl-CoA => 3 CoA + 2 CO2 + 6-isobutyl-4-hydroxy-2-pyrone (rxn24464; gapfilling)
3 H+ + 3 Malonyl-CoA + Isovaleryl-CoA => 4 CoA + 3 CO2 + 6-(4-methyl-2-oxopentyl)-4-hydroxy-2-pyrone (rxn24465; gapfilling)
Trans-3-enoyl-CoAs <=> TRANS-D2-ENOYL-COA (rxn24471; gapfilling)
D-3-HYDROXYACYL-COA <=> H2O + Cis-2-enoyl-CoAs (rxn24473; gapfilling)
2 H+ + 3 Malonyl-CoA + Hexanoyl-CoA => 4 CoA + 3 CO2 + 2,4-dihydroxy-6-pentylbenzoic acid (rxn24477; gapfilling)
Geranyldiphosphate + 2,4-dihydroxy-6-pentylbenzoic acid => PPi + CBGA (rxn24478; gapfilling)
O2 + CBGA => H2O2 + 1-hydroxy-6,6,9-trimethyl-3-pentyl-6a,7,8,10a-tetrahydro-6H-benzo[c]chromene-2-carboxylic acid (rxn24479; gapfilling)
O2 + CBGA => H2O2 + 5-hydroxy-2-methyl-2-(4-methylpent-3-enyl)-7-pentyl-chromene-6-carboxylic acid (rxn24481; gapfilling)
H+ + 1-hydroxy-6,6,9-trimethyl-3-pentyl-6a,7,8,10a-tetrahydro-6H-benzo[c]chromene-2-carboxylic acid => CO2 + Dronabinol (rxn24482; gapfilling)

These steps belong to the pathway Other reactions. (part 25 of 37)